MNXR153958: Acid catalyzed rearrangement of 6-beta-hydroxy-simvastatin to 3-hydroxy simvastatin

Reaction: 3'-hydroxy-simvastatin-lactone form (MNXM744436) = 6'-beta-hydroxy simvastatin lactone (MNXM744467)
Mass and charge balanced.
Compounds:
- 3'-hydroxy-simvastatin-lactone form (MNXM744436; biggM:3hsmv), C25H38O6, charge 0, SMILES CCC(C)(C)C(=O)OC1CC(C)=CC2=CC(O)C(C)C(CCC3CC(O)CC(=O)O3)C21
- 6'-beta-hydroxy simvastatin lactone (MNXM744467; biggM:6hsmv), C25H38O6, charge 0, SMILES CCC(C)(C)C(=O)OC1CC(C)(O)C=C2C=CC(C)C(CCC3CC(O)CC(=O)O3)C21

The same reaction in each source database:
- BiGG 3HSMVhep (Acid catalyzed rearrangement of 6-beta-hydroxy-simvastatin to 3-hydroxy simvastatin): 3'-hydroxy-simvastatin-lactone form = 6'-beta-hydroxy simvastatin lactone
- VMH 3HSMVhep: 6-beta-hydroxy simvastatin lactone => 3-hydroxy-simvastatin-lactone form
